Automatic matches of the figure's words to Homo sapiens gene names (unchecked): MLXIPL, TG, FASN, MAG, MGLL, FABP4, DAGLA, IL6
Automatic matches of the figure's words to Mus musculus gene names (unchecked): Mlxipl, Tg, Fasn, Mag, Mgll, Fabp4, Dagla, fa, Il6

Caption: Proposed model of effects of n-3 supplementation on the ECS in blood, liver and adipose tissue in peripartum dairy cows. n-3 supplementation reduces plasma AEA through reduced AA, this may result in reduction of CB1 receptor gene transcription levels in WBCs and liver. In AT, the increased MLXIPL and SREBP gene transcription may lead to increased lipogenesis. Increased LIPE and MGLL could result in the release of more FAs from the AT. These FAs can move to the liver and be converted to diacylglycerols (DAGs) by long-chain fatty acyl-CoA (LCFA-coA). In the liver, DAGs are converted to 2-AG by diacylglycerol lipase alpha (DAGLA). DAGs may activate through IkB kinase (IKKB) signalling pathway that can induce nuclear factor kappa B subunit 1 (NFKB1) gene transcription. The decrease in IL6 transcription levels may possibly lead to reduced inflammation and high regeneration of the liver. The green colour marks factors that were increased in the present study, while the Red marks factors that have been decreased. Genes are represented in italics. AEA: Anandamide; 2-AG: 2-Arachidonoylglycerol; CB1: Cannabinoid receptor 1; GLUT4: Glucose transporter type 4; SREBP: Sterol regulatory element binding transcription factor; MLXIPL: Carbohydrate response element binding protein; PEA: N-palmitoylethanolamine; TG: Triglycerides; FASN: Fatty acid synthase; PLIN: Perilipin; DAG: Diacylglycerol; LIPE: Lipase, hormone-sensitive; MAG: Monoacylglycerol; MGLL: Monoglyceride lipase; FABP4: Fatty acid binding protein 4; FFAs: Free fatty acids; LCFA-COA: long-chain fatty acids (LCFAs) esterification with coenzyme A (CoA); DAGLA: Diacylglycerol lipase alpha; IKKβ: IκB kinase β; NF-κB1: Nuclear factor NF-kappa-B p105 subunit; IL6: Interleukin 6
Paper: Effects of omega-3 supplementation on components of the endocannabinoid system and metabolic and inflammatory responses in adipose and liver of peripartum dairy cows. Gitit Kra, et al. J Anim Sci Biotechnol. 2022;13:114. PMC9526899, F3
Pathway figure: Omega-3 supplementation on components of the endocannabinoid system and metabolic and inflammatory responses in adipose and liver of peripartum dairy cows
